MNXR152267: UDP-glucose:N-acylsphingosine D-glucosyltransferase

Reaction: UDP + Glucocerebroside = Ceramide + UDP-alpha-D-glucose
Not balanced or not checked.
Compounds:
- UDP (MNXM1102128; chebi:58223), C9H11N2O12P2, charge -3, SMILES O=C1C=CN([C@@H]2O[C@H](COP(=O)([O-])OP(=O)([O-])[O-])[C@@H](O)[C@H]2O)C(=O)N1
- Glucocerebroside (MNXM728861; seedM:cpd00878), C25H46NO8*, charge 0, SMILES [*]C(=O)N[C@@H](CO[C@@H]1O[C@H](CO)[C@@H](O)[C@H](O)[C@H]1O)[C@H](O)/C=C/CCCCCCCCCCCCC
- Ceramide (MNXM1105911; seedM:cpd00167), C19H36NO3*, charge 0, SMILES [*]C(=O)N[C@@H](CO)[C@H](O)/C=C/CCCCCCCCCCCCC
- UDP-alpha-D-glucose (MNXM1364019; chebi:58885), C15H22N2O17P2, charge -2, SMILES O=C1C=CN([C@@H]2O[C@H](COP(=O)([O-])OP(=O)([O-])O[C@H]3O[C@H](CO)[C@@H](O)[C@H](O)[C@H]3O)[C@@H](O)[C@H]2O)C(=O)N1
EC numbers: 2.4.1.80 (ceramide glucosyltransferase)

The same reaction in each source database:
- ModelSEED rxn01088 (UDP-glucose:N-acylsphingosine D-glucosyltransferase; R01497; UDPglucose:N-acylsphingosine D-glucosyltransferase): UDP-glucose + Ceramide = UDP + Glucocerebroside
